PTPRE (Homo sapiens): relations recorded in HumanCyc
These relations were computed from reaction records, so a cited paper may support only one of the underlying steps.

PTPRE catalyses a step that precedes the step catalysed by SELENOO [PMID 30270044]; TPST1 [PMID 9501187]; TPST2.